transmembrane protein 231
KEGG ortholog K19362
Symbol: TMEM231

Diseases
Meckel syndrome (H00261)
Joubert syndrome and related disorders (H00530)

Functional classification
KEGG Orthology (KO) > Brite Hierarchies > Protein families: signaling and cellular processes > Cilium and associated proteins
Cilium and associated proteins > Primary cilia and associated proteins > MKS complex

Genes in model organisms
Homo sapiens (human): TMEM231
Mus musculus (house mouse): Tmem231
Drosophila melanogaster (fruit fly): CG14020
Caenorhabditis elegans (nematode): tmem-231
Rattus norvegicus (rat): Tmem231
Danio rerio (zebrafish): tmem231

References
Chih B et al. A ciliopathy complex at the transition zone protects the cilia as a privileged membrane domain. Nat Cell Biol 14:61-72 (2012) PMID:22179047
